comC
Bacillus subtilis 168, DBTBS 4.1

Genes
Genes Synonyms Direction Genome position Function COG ID
comC
- 2864426..2865172 COG1989NOU

Operon evidence: S1 nuclease mapping; Northern blotting (0.8 kb transcript)
Reference: Mohan S & Dubnau D (1990), Mohan S, et al. (1989)
Comments: S1 nuclease mapping showed that termination occurs near the center of the TTTTTTT stretch.

Promoters

Binding factor Regulation Location Absolute position Binding seq.(cis-element) Experimental evidence
ComK Positive -94:-65 2865265..2865294 AGAATCAAAAAAAGATTCTGCCGTTTTTTT Guillen N, et al. (1989): DB RG
Van Sinderen D, et al. (1994): DB RG
Van Sinderen D, et al. (1995): GS
Hamoen LW, et al. (1998): FT
ComK Positive -65:-36 2865236..2865265 TCATGTGTAAAATTGAATATTCCCAATTGG Guillen N, et al. (1989): DB RG
Van Sinderen D, et al. (1994): DB RG
Van Sinderen D, et al. (1995): GS
Hamoen LW, et al. (1998): FT
SigA Promoter -53:+16 2865185..2865253 TTGAATATTCCCAATTGGAGCTCAGGATGTCCATTTTGCTACAATCCATACCAGAACTCAATGAGTAAA Mohan S, et al. (1990): PE

Terminator

Terminator sequence Absolute position Position from stop codon Free energy [kcal/mol] Downstream of
TTTTTGGACAAGGCGACAAAAGTCTTGTTCTTTTTTTCTTTGCCT
     >>>>>>>>>       <<<<<<<<<
2864373..2864397
29..53
-11.9
comC
